A human signalling or metabolic network element (an asterisk marks a variant)

Definition:
AIP* // AHR

Steps:
Step 1: AIP* has lost its interaction with AHR.

Variants:
- 9049v1 (AIP*)  AIP mutation

Genes:
- AIP; aryl hydrocarbon receptor interacting protein (GeneID 9049)
- AHR; aryl hydrocarbon receptor (GeneID 196)

The network described above: Mutation-inactivated AIP to AhR-mediated transcription
KEGG network element N00315, Homo sapiens
Type: Variant

Network maps:
- Cushing syndrome (nt06360)

Pathways:
- Cushing syndrome (hsa04934)

Diseases:
- Cushing syndrome (H01431)
- Pituitary adenomas (H01102)

References:
- Jaffrain-Rea ML et al. Expression of aryl hydrocarbon receptor (AHR) and AHR-interacting protein in pituitary adenomas: pathological and clinical implications. Endocr Relat Cancer 16:1029-43 (2009) doi:10.1677/ERC-09-0094
- Dworakowska D et al. The pathology of pituitary adenomas from a clinical perspective. Front Biosci (Schol Ed) 3:105-16 (2011) doi:10.2741/136
- Lecoq AL et al. Genetic mutations in sporadic pituitary adenomas--what to screen for? Nat Rev Endocrinol 11:43-54 (2015) doi:10.1038/nrendo.2014.181
- Ozfirat Z and Korbonits M. AIP gene and familial isolated pituitary adenomas. Mol Cell Endocrinol 326:71-9 (2010) doi:10.1016/j.mce.2010.05.001
